MNXR182116: CDP-diacylglycerol:L-serine 3-sn-phosphatidyltransferase

Reaction: CMP (MNXM1103302) + 1,2-dihexadecanoyl-sn-glycero-3-phosphoserine (MNXM734048) = 1,2-dihexadecanoyl-sn-glycero-3-CDP (MNXM1363966) + L-serine (MNXM737787)
Mass and charge balanced.
Compounds:
- CMP (MNXM1103302; chebi:60377), C9H12N3O8P, charge -2, SMILES NC1=NC(=O)N([C@@H]2O[C@H](COP(=O)([O-])[O-])[C@@H](O)[C@H]2O)C=C1
- 1,2-dihexadecanoyl-sn-glycero-3-phosphoserine (MNXM734048; chebi:84523), C38H74NO10P, charge 0, SMILES CCCCCCCCCCCCCCCC(=O)OC[C@H](COP(=O)(O)OC[C@H](N)C(=O)O)OC(=O)CCCCCCCCCCCCCCC
- 1,2-dihexadecanoyl-sn-glycero-3-CDP (MNXM1363966; chebi:77190), C44H79N3O15P2, charge -2, SMILES CCCCCCCCCCCCCCCC(=O)OC[C@H](COP(=O)([O-])OP(=O)([O-])OC[C@H]1O[C@@H](N2C=CC(N)=NC2=O)[C@H](O)[C@@H]1O)OC(=O)CCCCCCCCCCCCCCC
- L-serine (MNXM737787; chebi:33384), C3H7NO3, charge 0, SMILES [NH3+][C@@H](CO)C(=O)[O-]
EC numbers: 2.7.8.8 (CDP-diacylglycerol--serine O-phosphatidyltransferase)

The same reaction in each source database:
- ModelSEED rxn37005 (CDP-diacylglycerol:L-serine 3-sn-phosphatidyltransferase; CDP-diacylglycerol-L-serine O-phosphatidyltransferase; CDP-diacylglycerol-serine O-phosphatidyltransferase; CDP-diacylglycerol:L-serine 3-O-phosphatidyltransferase; CDP-diglyceride-L-serine phosphatidyltransferase; CDP-diglyceride:serine phosphatidyltransferase; CDPdiglyceride-serine O-phosphatidyltransferase; PHOSPHASERSYN-RXN.c.metaexp.CPD-12815_CPD-12817; PS synthase; cytidine 5'-diphospho-1,2-diacyl-sn-glycerol (CDPdiglyceride):L-serine O-phosphatidyltransferase; cytidine 5'-diphospho-1,2-diacyl-sn-glycerol:L-serine O-phosphatidyltransferase; cytidine diphosphoglyceride-serine O-phosphatidyltransferase; phosphatidylserine synthase; phosphatidylserine synthetase): L-Serine + CDP-1,2-dipalmitoylglycerol = CMP + H+ + 1,2-dipalmitoyl-phosphatidylserine
- ModelSEED rxn37007 (CDP-diacylglycerol:L-serine 3-sn-phosphatidyltransferase; CDP-diacylglycerol-L-serine O-phosphatidyltransferase; CDP-diacylglycerol-serine O-phosphatidyltransferase; CDP-diacylglycerol:L-serine 3-O-phosphatidyltransferase; CDP-diglyceride-L-serine phosphatidyltransferase; CDP-diglyceride:serine phosphatidyltransferase; CDPdiglyceride-serine O-phosphatidyltransferase; PHOSPHASERSYN-RXN.p.metaexp.CPD-12815_CPD-12817; PS synthase; cytidine 5'-diphospho-1,2-diacyl-sn-glycerol (CDPdiglyceride):L-serine O-phosphatidyltransferase; cytidine 5'-diphospho-1,2-diacyl-sn-glycerol:L-serine O-phosphatidyltransferase; cytidine diphosphoglyceride-serine O-phosphatidyltransferase; phosphatidylserine synthase; phosphatidylserine synthetase): L-Serine + CDP-1,2-dipalmitoylglycerol = CMP + H+ + 1,2-dipalmitoyl-phosphatidylserine
